# mitochondrial adapter protein
KEGG ortholog K28817
Symbol: MCP1
